# (5Z,13E)-(15S)-9alpha,11alpha-epidioxy-15-hydroxyprosta-5,13- dienoate E-isomerase
KEGG reaction R02265

[Equation]
Prostaglandin H2 <=> Prostaglandin E2

[Compounds]
Prostaglandin H2 (C00427, C20H32O5)
Prostaglandin E2 (C00584, C20H32O5)

[Substrate-product pairs]
Prostaglandin H2 / Prostaglandin E2 (RC00672)

[Pathways]
Arachidonic acid metabolism (map00590)
Metabolic pathways (map01100)

[Enzymes]
prostaglandin-E synthase (EC 5.3.99.3)

[Orthologs]
microsomal prostaglandin-E synthase 2 (PTGES2, K05309): human PTGES2; Arabidopsis AT5G42150
microsomal prostaglandin-E synthase 1 (PTGES, K15729): human PTGES
cytosolic prostaglandin-E synthase (PTGES3, K15730): human PTGES3

[Cross-references]
RHEA: 12896
